Automatic matches of the figure's words to Homo sapiens gene names (unchecked): LPA, PC, PSS, PSD, PSD2, PGP

Caption: Proposed pathway showing the effects of nanopriming with MWCNT–COOH on the membrane lipid metabolism of peatland boreal forest species in response to possible alleviation of seed dormancy and improved vigor. LPA = Lysophosphatidic, PA = Phosphatidic acid, DG = Diacylglycerol, PC = Phosphatidylcholine, PG = Phosphatidyl glycerol, PI = Phosphatidylinositol, PS = Phosphatidylserine, PE = Phosphatidylehanolamine, MGDG = Monogalactosyldiacylglycerol, DGDG = Digalactosyldiacylglycerol, PGP = Glycerol-3-phosphate phosphatase, EPT = Ethanolamine phosphotransferase, DGD = dialkylglycine decarboxylase, PAP = Phosphatidic acid phosphatase, MGDG = Monoalkylglycine decarboxylase, PSD = Phosphatidylserine decarboxylase, PIP = 1-phosphatidylinositol-4-phosphate 5-kinase.
Paper: Carbon Nanotubes Improved the Germination and Vigor of Plant Species from Peatland Ecosystem Via Remodeling the Membrane Lipidome. Md. Hossen Ali, et al. Nanomaterials (Basel). 2020 Sep;10(9):1852. PMC7557389, F9
Pathway figure: Proposed pathway showing the effects of nanopriming with MWCNT–COOH on the membrane lipid metabolism of peatland boreal forest species in response to possible alleviation of seed dormancy and improved vigor
